Organism: Homo sapiens
Category: Metabolite Pathway / Metabolic

## Proteins
Solute carrier organic anion transporter family member 1B1 (SLCO1B1, Q9Y6L6)

## Compounds and other labels in the diagram
Liver

## Description
Nedaplatin is a drug that is not metabolized by the human body as determined by current research and biotransformer analysis. Nedaplatin passes through the liver and is then excreted from the body mainly through the kidney.

## References
PMID 29126136, PMID 10358072, PMID 10601278, PMID 10644574

Pathway: Nedaplatin Drug Metabolism (SMP0130571, PW132239)